Orciprenaline Predicted Metabolism Pathway (SMP0174786, PW176464)

Organism: Homo sapiens
Category: Metabolite Pathway / Metabolic

Summary
Metabolites of Orciprenaline are predicted with biotransformer.

Proteins
Cytochrome P450 3A4 (CYP3A4, P08684)

Compounds and other labels in the diagram
Liver; Orciprenaline

References
PMID 35536252, PMID 11181494, PMID 3460094, PMID 3267210